Distinct signaling pathways are directly involved in the phenotypic determination of visceral and vascular SMCs
Changes in the Balance of Phosphoinositide 3-Kinase/Protein Kinase B (Akt) and the Mitogen-activated Protein Kinases (ERK/p38MAPK) Determine a Phenotype of Visceral and Vascular Smooth Muscle Cells . Ken'ichiro Hayashi, et al. J Cell Biol. 1999 May 17;145(4):727-740. PMC2133182, F10

Distinct signaling pathways are directly involved in the phenotypic determination of visceral and vascular SMCs. Maintenance of a differentiated phenotype of SMCs depends on the PI3-K/PKB(Akt) pathway. In contrast, the coordinate activation of the ERK and p38MAPK pathways induces SMC de-differentiation. IGF-I, which is a potent factor for maintaining the differentiated SMC phenotype, activates the signaling pathway mediated through PI3-K/PKB(Akt), but not MAPKs. Blocking the PI3-K/PKB(Akt) pathway with specific inhibitors of PI3-K, LY249002, or wortmannin, induces SMC de-differentiation. Potent SMC de-differentiation-inducing factors, PDGF-BB, bFGF, and EGF, all activate the ERK and p38MAPK pathways. bFGF and EGF do not enhance the PI3-K/PKB(Akt) pathway, whereas, PDGF-BB does activate it. Thus, PDGF-BB triggers the dual signaling pathways, PI3-K/PKB(Akt) and two MAPKs. When the ERK and p38MAPK pathways were simultaneously blocked by their specific inhibitors, PD98059 and SB203580, PDGF-BB in turn initiates to induce maintaining SMC differentiation. Therefore, the SMC phenotype would be determined by the balance between the strengths of the PI3-K/PKB(Akt) pathway and the ERK and p38MAPK pathways.

Automatic matches of the figure's words to Homo sapiens gene names (unchecked): IGF1, FGF2, EGF, EGFR, PDGFRA
